A compound

Properties:
  Formula: C12H14O2
  Exact mass: 190.0994
  Mol weight: 190.2384

Reactions:
  trans-Cinnamoyl beta-D-glucoside + Propane-1-ol <=> this compound + D-Glucose (R05061, EC 2.3.1.152)

Name of this compound: Propyl cinnamate
KEGG compound C06360
Also called: 3-Phenylpropenoic acid propyl ester

Cross-references:
  CAS: 7778-83-8
  PubChem: 8596
  ChEBI: 8501
  3DMET: B00953
  NIKKAJI: J184.149A
